A glycan

Properties
- Mass: 1406.3
- Composition: (Gal)3 (GlcNAc)3 (LFuc)2

The glycan described above: (Gal)3 (GlcNAc)3 (LFuc)2
KEGG glycan G05318

Cross-references
- CCSD
- GlyTouCan: G19055WI
- JCGGDB: JCGG-STR011574
